Pathway figure: Review of granulocyte colony-stimulating factor receptor signaling and regulation with implications for cancer
Paper: A review of granulocyte colony-stimulating factor receptor signaling and regulation with implications for cancer. Sungjin David Park, et al. Front Oncol. 2022;12:932608. PMC9402976, F5
Text mining of the figure suggests these Homo sapiens genes: SP1, TYK2, STAT3
Text mining of the figure suggests these Mus musculus genes: Sp1, Tyk2, Stat3

Caption: Transcription Factors of GCSFR (CSF3R). Adapted from “CREB Signaling Pathway”, by BioRender.com (2022). Retrieved from https://app.biorender.com/biorender-templates.
